SFP1 (SGD:S000004395)
GO-CAM causal activity model. Organism: Saccharomyces cerevisiae S288C.

Annotated activities:
- SFP1 acts in positive regulation of ribosomal protein gene transcription by RNA polymerase II [PMID 15353587]
- SFP1 acts in regulation of cell size [PMID 15806610]
- SFP1 acts in positive regulation of transcription by RNA polymerase II [PMID 9832520]
- SFP1 has zinc ion binding [PMID 30358795]
Other statements:
- SFP1 (located in cytoplasm) [PMID 15466158]
- SFP1 (located in nucleus) [PMID 26928762]